Lipotoxic substances generated by dysregulation of the ASF axis drive MASLD through the dysregulation of hepatocytes and immune cells
Dysregulation of the AMPK-SREBP1-FASN axis in MASLD: driving a vicious cycle of lipotoxicity and metabolic-immune crosstalk. Qiqi Zhao, et al. Lipids Health Dis. 2026;25(NA). PMC12918582, F4

Lipotoxic substances generated by dysregulation of the ASF axis drive MASLD through the dysregulation of hepatocytes and immune cells. The accumulation of lipotoxic metabolic products in hepatocytes involves a bidirectional AMPK-CD36 regulation. AMPK activation upregulates CD36 expression and promotes its membrane translocation, thereby enhancing fatty acid uptake. CD36 forms a complex with LKB1 and Fyn, inhibiting AMPK through Fyn-mediated LKB1 phosphorylation and nuclear sequestration. Additionally, CD36-mediated SREBP1 activation further promotes lipotoxicity. This disrupts mitochondrial homeostasis, inhibits β-oxidation, increases ROS, and reduces ATP, ultimately triggering inflammation and cell death. Excessive metabolic products also induce endoplasmic reticulum stress and activate the UPR (FOXA3/IRE1/PERK pathway), disrupting lipid metabolism and inflammatory regulation. Lipotoxicity activates immune cells through multi-interrelated mechanisms: (1) Structural damage caused by solid-phase membrane domain formation, damaging lipid rafts and creating bilayer microcracks, exposing phospholipids; (2) Release of DAMPs due to endoplasmic reticulum protein misfolding, activating hepatocyte TLR4/CD36 receptors and downstream NF-κB/NLRP3 pathways; (3) Generation of lipotoxic exosomes enhances TLR4 activation and inflammatory phenotypes in immune cells. These processes collectively form a vicious cycle, linking hepatocyte lipotoxicity with immune activation in the progression of MASLD. AMPK: AMP-activated protein kinase; ASC: Apoptosis-Associated Speck-like Protein Containing a CARD; ATP: Adenosine Triphosphate; CD36: Cluster of Differentiation 36; ER: Endoplasmic reticulum; FASN: Fatty Acid Synthase; FFAs: Free fatty acids; FOXA3: Forkhead Box A3; Fyn: Fyn proto-oncogene, Src family tyrosine kinase; IFN-β: Interferon-β; IKK: IκB Kinase; IRAK: Interleukin-1 Receptor-Associated Kinase; IRE1: Inositol-Requiring Enzyme 1α; IRF3: Interferon Regulatory Factor 3; ISG: Interferon-Stimulated Genes; IκB: Inhibitor of Nuclear Factor Kappa-B; JNK: c-Jun N-terminal Kinase; LKB1: Liver Kinase B1; MAL: Myelin and Lymphocyte-associated Protein; NLRP3: NOD-like receptor family pyrin domain containing 3; MyD88: Myeloid Differentiation Primary Response 88; NF-κB: Nuclear Factor Kappa-B; PERK: Protein Kinase RNA-Like Endoplasmic Reticulum Kinase; ROS: Reactive Oxygen Species; SREBP1: Sterol Regulatory Element-Binding Protein 1; Table 1/2: TGF-β-Activated Kinase 1/2 Binding Protein; TAK1: Transforming Growth Factor-β-Activated Kinase 1; TBK1: TANK-binding kinase 1; TIR: Toll/IL-1 Receptor Domain; TLR4: Toll-Like Receptor 4; TRAF-6: TNF Receptor-Associated Factor 6; TRAM: TRIF-Related Adaptor Molecule; TRIF: TIR Domain-Containing Adapter-Inducing Interferon-β

Automatic matches of the figure's words to Homo sapiens gene names (unchecked): CD36, FASN, FOXA3, TLR4, NLRP3, MAL, MYD88, TBK1, IRF3, TRAF6, TAB2
